MNXR176862: RXN-4764.c

Reaction: formononetin (MNXM1232) + beta-D-glucose (MNXM1364060) + H(+) (MNXM1) = ononin (MNXM733814) + H2O (WATER)
Mass and charge balanced.
EC numbers: 3.2.1.21 (beta-glucosidase)

The same reaction in each source database:
- SABIO-RK 14396: H2O + Formononetin glucoside = beta-D-Glucose + Formononetin
- ModelSEED rxn24010 (RXN-4764.c): H2O + Ononin = H+ + beta-D-Glucose + Formononetin
